Reaction class: C1b-C2b:*-*:C1b+C2b-C2b+C2b; C1b-C2b:*-*:C1b+C2b-C2b+C2b; C1b-C2b:*-*:C1b+C2b-C2b+C2b; C1b-C2b:*-*:C1b+C2c-C2b+C2c; C1b-C2b:*-*:C1b+C2c-C2b+C2c; C1b-C2b:*-*:C1b+C2c-C2b+C2c; C2b-C2b:*-*:C2b+C2b-C2b+C2b; C2b-C2b:*-*:C2b+C2b-C2b+C2b
KEGG reaction class RC02088 (atom-type changes at the reaction centre, the different atoms and the matched atoms)

## Substrate-product pairs
  4,4'-Diapophytoene / 4,4'-Diaponeurosporene
  15-cis-Phytoene / all-trans-Neurosporene

## Reactions
  4,4'-Diapophytoene + 3 FAD <=> 4,4'-Diaponeurosporene + 3 FADH2 (R07653)
  15-cis-Phytoene + 3 Acceptor <=> all-trans-Neurosporene + 3 Reduced acceptor (R09691)
